Organism: Streptococcus thermophilus (strain CNRZ 1066)

Sub-pathway: L-threonine from L-aspartate
Step 4 of 5: Homoserine kinase, gene thrB (str0470), UniProt Q5M117, EC 2.7.1.39
  L-homoserine + ATP = O-phospho-L-homoserine + ADP + H(+) [RHEA:13985]
  Location: Cytoplasm
  Function: Catalyzes the ATP-dependent phosphorylation of L-homoserine to L-homoserine phosphate.
  Evidence for the pathway: by sequence model

Pathway: L-threonine biosynthesis (amino-acid biosynthesis) in Streptococcus thermophilus (strain CNRZ 1066).
